Reaction: NADH (MNXM10) + Nalorphinone (MNXM164996) = Nalorphine (MNXM739090) + NAD(+) (MNXM8)
Not balanced or not checked.
Compounds:
- NADH (MNXM10; chebi:57945), C21H27N7O14P2, charge -2, SMILES NC(=O)C1=CN([C@@H]2O[C@H](COP(=O)([O-])OP(=O)([O-])OC[C@H]3O[C@@H](N4C=NC5=C4N=CN=C5N)[C@H](O)[C@@H]3O)[C@@H](O)[C@H]2O)C=CC1
- Nalorphinone (MNXM164996; sabiorkM:24826)
- Nalorphine (MNXM739090; chebi:7458), C19H21NO3, charge 0, SMILES C=CCN1CC[C@]23C4=C5O[C@H]2[C@@H](O)C=C[C@H]3[C@H]1CC4=CC=C5O
- NAD(+) (MNXM8; chebi:57540), C21H26N7O14P2, charge -1, SMILES NC(=O)C1=CC=C[N+]([C@@H]2O[C@H](COP(=O)([O-])OP(=O)([O-])OC[C@H]3O[C@@H](N4C=NC5=C4N=CN=C5N)[C@H](O)[C@@H]3O)[C@@H](O)[C@H]2O)=C1

The same reaction in each source database:
- SABIO-RK: NAD+ + Nalorphine = NADH + H+ + Nalorphinone

Names: morphine 6-dehydrogenase
EC numbers: 1.1.1.218 (morphine 6-dehydrogenase)
Source identifiers: SABIO-RK 9994
MetaNetX MNXR134179
